A lipid-related gene of Rattus norvegicus (LIPID MAPS Proteome Database).

GO component: cytoskeleton (IEA); extracellular vesicular exosome (IEA)

This is Ppl, periplakin (Rattus norvegicus).